GMP biosynthesis in Clostridium novyi (strain NT)

Class: Purine metabolism

Sub-pathway: GMP from XMP (L-Gln route)
Step 1 of 1: GMP synthase [glutamine-hydrolyzing], gene guaA (NT01CX_0459), UniProt A0Q2S8, EC 6.3.5.2
  XMP + L-glutamine + ATP + H2O = GMP + L-glutamate + AMP + diphosphate + 2 H(+) [RHEA:11680]
  Function: Catalyzes the synthesis of GMP from XMP.
  Evidence for the pathway: by sequence model
